Pathway figure: Microglial M1 and M2 signaling in neurodegeneration, and potential targets for neuroprotection
Paper: Targeting Microglial Activation States as a Therapeutic Avenue in Parkinson’s Disease. Sudhakar R. Subramaniam, et al. Front Aging Neurosci. 2017;9:176. PMC5463358, FIGURE 3
Automatic matches of the figure's words to Homo sapiens gene names (unchecked): IFNG, IFNGR1, TLR4, IFNGR2, IL4R, SYK, CD14, MYD88, CCL2, JAK1, JAK2, JAK3, TYK2, CD86, STAT1, ARG1, MT-CO2, HMGB1, GSK3B

Caption: Overview of microglial M1 and M2 signaling in neurodegeneration, and potential targets for neuroprotection. The left side of the figure compartment shows M1 microglial phenotype and its major signaling pathways. LPS binds to TLR4 on the cell surface which is coupled to MD2 (TLR/MD2) with participation of co-receptors CD14 and LBP (LPS-binding protein), activates interleukin-1 receptor-associated kinases (IRAKs) through MyD88 and TRIF that causes translocation of transcription factors such as NF-κB, STAT5, activator protein-1 (AP1), and interferon regulatory factors (IRFs) to the nucleus. M1 activation by IFN-γ occurs through IFN-γ receptors 1 and 2 (IFN-γR1/2) leading to the recruitment of Janus kinase 1 and 2 (JAK1/2) that phosphorylate and translocate STAT1 and IRFs to the nucleus. M1 activation stimulation through granulocyte-macrophage colony-stimulating factor (GM-CSF) occurs when GM-CSF binds to its receptor GM-CSF-R, which activates rat sarcoma oncoproteins (RAS), JAK2, and SFK, and causes translocation of STAT5 to the nucleus. The translocation of NF-κB, STAT1, STAT5, AP1, and IRFs to the nucleus causes upregulation of intracellular iNOS and cell surface markers (CD86, CD16/32, MHC-II). M1 stimulation also causes transcriptional upregulation of M1-associated pro-inflammatory cytokines (IL-1β, IL-6, IL-12, TNF-α) and chemokines (CCL2, CXCL10). The right side of the figure compartment shows various M2 microglial phenotypes and major signaling pathways involved. M2 activation can be classified into M2a, M2b, and M2c. M2a state is induced mainly by IL-4. IL-4 binds to IL-4R, which stimulates JAK1 or JAK3 that causes translocation of STAT6 to the nucleus leading to transcription of M2a-associated genes including IL-10, cell surface markers (CD206, scavenger receptors, SRs), and intracellular components such as suppressor of cytokine signaling 3 (SOCS3), Ym1 (chitinase-like protein) and Fizz1 (found in inflammatory zone). The M2b activation state, which has some M1 response characteristics, is stimulated when TLRs fuse Fcγ receptors, which then bind to IgG (B cells) to derive the M2b phenotype. M2b activation results in secretion of IL-10 and, cell surface markers (CD86, MHC-II). M2c activation is induced by IL-10 which stimulates the IL-10 Receptor 1 and 2 subunits that activates JAK1 leading to the translocation of STAT3 to the nucleus. STAT3 translocation inhibits M1-associated pro-inflammatory cytokines and upregulation of IL-10, TGF-β and the cell surface marker CD206. M2c state plays an important role in immunoregulation, matrix deposition and tissue remodeling. The bottom half of the figure shows potential therapeutic microglial targets for neuroprotection. (1) JAK/STAT inhibition: M1 phenotype is induced via the JAK/STAT signaling pathway and inhibition of this pathway may suppress the downstream M1-associated pro-inflammatory genes. (2) Histone deacetylase (HDAC) inhibitors: Histone acetylation is increased in M1 state that may lead to the expression and release of pro-inflammatory cytokines. HDAC inhibitors prevent neurodegeneration by shifting microglia toward protective M2 phenotype and anti-inflammatory mechanisms. (3) Microglia-produced high-mobility group box-1 (HMGB1) inhibitors: HMGB1 is a pro-inflammatory cytokine released by microglia which is toxic to neurons. HMGB1 inhibitors show neuroprotection by binding to HMGB1 and inhibiting its cytokine-like activity. (4) Alteration of M1/M2 balance: These agents promote the shift M1 pro-inflammatory phenotype toward protective M2 phenotype, and also exhibit neuroprotection by counteracting excessive pro-inflammatory M1 cytokines. (5) Adenosine monophosphate-activated protein kinase (AMPK) activators: AMPK activators act by inhibiting the expression of pro-inflammatory cytokines and iNOS by reducing NF-κB activation. (6) Peroxisome proliferator-activated receptor (PPAR) agonists: PPAR agonists exhibit neuroprotection by upregulating AMPK and protective genes, reducing oxidative damage, maintaining mitochondrial function and anti-inflammatory mechanisms. (7) Glycogen synthase kinase-3 β (GSK3β) inhibitors: GSK3β regulate microglial migration, inflammation, and neurotoxicity through astrocytes. GSK3β inhibitors decrease inflammation by reducing iNOS expression and release of nitric oxide (NO). (8) Endocannabinoid system targets: Agents that target the endogenous cannabinoid ligands anandamide and 2-arachidonoylglycerol (2-AG) increase TGF-β, arginase 1 and glial cell line-derived neurotrophic factor (GDNF), and reduce iNOS and COX-2, expression. AICAR, 5-amino-4-imidazole carboxamide riboside; GA, glatiramer acetate; HO-1, heme oxygenase 1; MMBO, 2-methyl-5-methylsulfinylphenyl-1-benzofuranyl-1,3,4-oxadiazole; NP-12, tideglusib; NQO1, NAD(P)H quinone dehydrogenase 1; Nrf2, nuclear erythroid 2-related factor 2; ARE, antioxidant response element; SOD1, superoxide dismutase 1; TSA, trichostatin A.
